MNXR179972: Dihydrolipoamide:NAD+ oxidoreductase

Reaction: (R)-lipoamide + NADH + ADP = (R)-dihydrolipoamide + NAD(+)
Not balanced or not checked.
EC numbers: 1.8.1.4 (dihydrolipoyl dehydrogenase)

The same reaction in each source database:
- ModelSEED rxn31657 (Dihydrolipoamide:NAD+ oxidoreductase; R01698_c): NAD + Dihydrolipoamide = NADH + ADP + Lipoamide
